RHEA:46836: 4alpha-methyl-5alpha-cholest-8-en-3beta-ol + 2 Fe(II)-[cytochrome b5] + O2 + 2 H(+) = 4alpha-hydroxymethyl-5alpha-cholest-8-en-3beta-ol + 2 Fe(III)-[cytochrome b5] + H2O

Left side:
- 4alpha-methyl-5alpha-cholest-8-en-3beta-ol [4α-methyl-5α-cholest-8-en-3β-ol]: CHEBI:87051; formula C28H48O, charge 0; SMILES CC(C)CCC[C@@H](C)[C@H]1CC[C@H]2C3=C(CC[C@]12C)[C@@]1(C)CC[C@H](O)[C@@H](C)[C@@H]1CC3
- O2 [dioxygen]: CHEBI:15379; formula O2, charge 0; SMILES O=O
- 2 x Fe(II)-[cytochrome b5]: GENERIC:10438; reactive part Fe(2+) (CHEBI:29033)
- 2 x H(+) [hydron]: CHEBI:15378; formula H, charge 1; SMILES [H+]
Right side:
- 4alpha-hydroxymethyl-5alpha-cholest-8-en-3beta-ol [4α-hydroxymethyl-5α-cholest-8-en-3β-ol]: CHEBI:87053; formula C28H48O2, charge 0; SMILES CC(C)CCC[C@@H](C)[C@H]1CC[C@H]2C3=C(CC[C@]12C)[C@@]1(C)CC[C@H](O)[C@@H](CO)[C@@H]1CC3
- H2O [water]: CHEBI:15377; formula H2O, charge 0; SMILES O
- 2 x Fe(III)-[cytochrome b5]: GENERIC:10439; reactive part Fe(3+) (CHEBI:29034)
Reaction SMILES (left to right): [H][C@@]12CC[C@]([H])([C@H](C)CCCC(C)C)[C@@]1(C)CC/C1=C\2CC[C@@]2([H])[C@H](C)[C@@H](O)CC[C@]12C.[Fe+2].[Fe+2].O=O.[H+].[H+]>>[H][C@@]12CC[C@]([H])([C@H](C)CCCC(C)C)[C@@]1(C)CC/C1=C\2CC[C@@]2([H])[C@H](CO)[C@@H](O)CC[C@]12C.[Fe+3].[Fe+3].[H]O[H]
Status: approved, chemically balanced.
Comment: RHEA:46836 part of RHEA:62780
